Possible Homo sapiens genes, matched automatically to the figure's text: ATR, CHEK1, MRE11, CDC25A, RAD50, ATM, CHEK2, CDC25C

Caption: DNA Repair Pathways; Protein Recruitment and Cell Cycle Activation. After a DSB, The MRN complex locates to the site of damage and recruits and helps activate ATM stimulating its phosphorylation at Ser1981. Activated ATM phosphorylates all three MRN proteins; NBS1 on sites Ser278 and Ser343, RAD50 on site Ser635, and Mre11 on sites Ser676, Ser678 and Ser681. The activation of ATM results in multiple downstream events including activation of p53 by phosphorylation at Ser15 and Ser20, and CHEK2 at Th68. Active p53 and CHEK2 in-turn activate different cell cycle checkpoints. Activation of ATR results in the phosphorylation of CHEK1 on Ser317 and Ser345. ATR can also catalyze phosphorylation of p53 at Ser15 and Ser20 as the catalytic subunit of DNA-PKcs. The activation of cell cycle checkpoints at different stages often determines the method of repair and which additional proteins need to be recruited. In addition to the MRN complex, each method of repair replies upon other proteins involved in the pathway to facilitated DNA double-stranded repair.
Paper: DNA Repair Mechanisms, Protein Interactions and Therapeutic Targeting of the MRN Complex. Claire McCarthy-Leo, et al. Cancers (Basel). 2022 Nov;14(21):5278. PMC9656488, F2
Pathway figure: DNA Repair Mechanisms, Protein Interactions and Therapeutic Targeting of the MRN Complex
